Causal activity model. Organism: Danio rerio.

1. activity of lmna [mutant phenotype: PMID 31977013]
   is causally upstream of or within cardiac conduction [mutant phenotype: PMID 31977013]
2. activity of emd [mutant phenotype: PMID 31977013]
   is causally upstream of or within cardiac conduction [mutant phenotype: PMID 31977013]
Other statements:
- cardiac conduction
- lmna
- molecular_function

Gene products: emd, lmna

Model: cardiac conduction enabled by lmna (D. rerio)